Enzyme class EC 4.1.-.-: Lyases > Carbon-carbon lyases

Members:

- EC 4.1.1.-: Carboxy-lyases
- EC 4.1.2.-: Aldehyde-lyases
- EC 4.1.3.-: Oxo-acid-lyases
- EC 4.1.99.-: Other carbon-carbon lyases
